RHEA:62380: carbaryl + H2O + H(+) = 1-naphthol + methylamine + CO2

Left side:
- carbaryl: CHEBI:3390; formula C12H11NO2, charge 0; SMILES CNC(=O)Oc1cccc2ccccc12
- H2O [water]: CHEBI:15377; formula H2O, charge 0; SMILES O
- H(+) [hydron]: CHEBI:15378; formula H, charge 1; SMILES [H+]
Right side:
- 1-naphthol: CHEBI:10319; formula C10H8O, charge 0; SMILES Oc1cccc2ccccc12
- methylamine [methylammonium]: CHEBI:59338; formula CH6N, charge 1; SMILES C[NH3+]
- CO2 [carbon dioxide]: CHEBI:16526; formula CO2, charge 0; SMILES O=C=O
Reaction SMILES (left to right): CNC(=O)OC1=C2C=CC=CC2=CC=C1.[H]O[H].[H+]>>OC1=CC=CC2=CC=CC=C12.C[NH3+].O=C=O
Status: approved, chemically balanced.
Cross-references: MetaCyc RXN-21085
Specific form of: an N-methyl carbamate ester + H2O + H(+) = an alcohol + methylamine + CO2 (RHEA:74171)

Literature: PMID:16348989, PMID:14612234, PMID:11872471, PMID:11445174, PMID:27312345, PMID:29079626, PMID:1785941, PMID:8407847
